Melatonin alleviates traumatic brain injury-induced anxiety-like behaviors in rats: Roles of the protein kinase A/cAMP-response element binding signaling pathway
Melatonin alleviates traumatic brain injury-induced anxiety-like behaviors in rats: Roles of the protein kinase A/cAMP-response element binding signaling pathway. Ling-Ling Xie, et al. Exp Ther Med. 2022 Apr;23(4):248. PMC8855513, F1

Schematic of experiments on rats. Rats were subjected to TBI, ELISA, immunofluorescence staining, western blotting analysis, elevated plus maze and an open field test were evaluated. TBI, traumatic brain injury; ELISA, enzyme-linked immunosorbent assay.
